(9Z,12Z,15Z)-octadecatrienoate + O2 = (12R)-hydroperoxy-(9Z,13E,15Z)-octadecatrienoate
Rhea reaction RHEA:89559

Left side:
- (9Z,12Z,15Z)-octadecatrienoate [α-linolenate]: CHEBI:32387; formula C18H29O2, charge -1; SMILES CC/C=C\C/C=C\C/C=C\CCCCCCCC(=O)[O-]
- O2 [dioxygen]: CHEBI:15379; formula O2, charge 0; SMILES O=O
Right side:
- (12R)-hydroperoxy-(9Z,13E,15Z)-octadecatrienoate [12(R)-HPOTrE(9Z,13E,15Z)(1-)]: CHEBI:747862; formula C18H29O4, charge -1
Status: approved, chemically balanced.

Literature: PMID:26438098
